Organisms with evidence: Beta vulgaris
Source: PlantCyc 17.0

Reaction steps:
1. betanidin + hydrogen peroxide => betanidin quinone + 2 H2O (EC 1.11.1.7)
   enzyme: betanidin peroxidase [Beta vulgaris], gene not recorded; evidence: PMID 11513711. Note: A protein fraction of 3 basic peroxidase isozymes (EC 1.11.1.7) were able to oxidize betanidin forming the respective betanidin quinone. The peroxidase did also accept the 5-O-glucosylated form of betanidin, i.e. betanin. Although the separation of the peroxisome isozymes could not be achieved the nature of the enzyme, reaction mechanism and kinetic parameters were determined for comparative purposes. The peroxidase(s) generate a betanidin radical which requires hydrogenperoxide. This betandin radical was furthermore non-enzymatically converted to the corresponding betanidin quinone. The spectral characterisation of the protein revealed its affiliation to heme-containing high spin secretory class III peroxidases.

Pathway name: betanidin degradation

Identifier: PWY-5461
Pathway class: Alkaloid Degradation
Expected taxonomic range: Caryophyllales
References: PMID 12620337, 16212790, 16669781, 17435, 11513711

Summary:
General background: The violet to red betacyanins (e.g. betacyanin biosynthesis) are a subclass of the betalains (see betalamic acid biosynthesis) and occur almost exclusively in the order of Caryophyllales [PMID 12620337] [PMID 16212790] [PMID 16669781]. While the biosyntheses of betacyanins and the closely related betaxanthins (e.g. betaxanthin biosynthesis (via dopaxanthin)) are well studied, almost nothing is known about the degradative metabolization of those compounds. About the pathway: Soboleva and coworkers [PMID 17435] first described the enzymatically caused discoloration and breakdown of betacyanins in Beta vulgaris under uptake of oxygen. Since then some progress has been made to identify and characterize the enzyme with special focus on its substrate specificity. The assumption that a peroxidase may be involved in the catabolic oxidation of betacyanins has been corroborated by studying the reaction in Beta vulgaris. The peroxidase was found to oxidize both betanidin and its glucosidic derivative betanin. For the betanin oxidation the peroxidase catalyzed a reaction that yielded a intermediate cyclo-DOPA 5-O-β-D-glucoside dimer, and several oxidized cyclo-DOPA 5-O-β-D-glucoside polymers and betalamic acid. The peroxidative oxidation of the aglycon betanidin led to the formation of betanidin quinone. The enzymatic reaction involved was to produce the betanidin radical intermediate which subsequently, by further nonenzymatic dismutation, generated betanidin quinone and betanidin. However, the further catabolism of betanidin quinone or its association with interconnecting pathways remains to be studied in more detail. The peroxidase has been classified as a class III peroxidase located in the vacuole. The much lower efficiency of the peroxidase towards betacyanin glucosides and the known vacuolar localization of β-glucosidases were discussed as interactions of both enzymes indicating a metabolic role of this peroxidase(s) in the metabolization of betacyanins [PMID 11513711].
